Reaction: PMF [side 1] + D-glucose [side 2] = PMF [side 2] + Extracellular Glucose [side 1]
Not balanced or not checked. Transport between compartments.

The same reaction in each source database:
- ModelSEED: H+ [inside] + Extracellular Glucose [outside] = D-Glucose [inside] + H+ [outside]

Names: JM_Cre_539

Source identifiers: ModelSEED rxn34070
MetaNetX MNXR180542
